salicylate glucosides biosynthesis III (MetaCyc pathway; reactions matched in BKMS-react)

-  (EC 2.4.1); cinnamate beta-D-glucosyltransferase (EC 2.4.1.177) [Arabidopsis thaliana UGT84A1, UGT84A3, UGT84A4]: UDP-glucose + salicylate = UDP + salicoyl beta-D-glucoside
   note: natural substrates
   ids: MetaCyc RXN-11659; BRENDA BS457333
Gene names in square brackets are Swiss-Prot proteins with that EC number.